MNXR198326: tagatose kinase

Reaction: keto-D-tagatose + ATP = H(+) + ADP + keto-D-tagatose 6-phosphate
Mass and charge balanced.
Compounds:
- keto-D-tagatose (MNXM1364100; chebi:47693), C6H12O6, charge 0, SMILES O=C(CO)[C@@H](O)[C@@H](O)[C@H](O)CO
- ATP (MNXM3; chebi:30616), C10H12N5O13P3, charge -4, SMILES NC1=NC=NC2=C1N=CN2[C@@H]1O[C@H](COP(=O)([O-])OP(=O)([O-])OP(=O)([O-])[O-])[C@@H](O)[C@H]1O
- H(+) (MNXM1; mnx:PROTON), H, charge 1, SMILES [H+]
- ADP (MNXM40333; chebi:456216), C10H12N5O10P2, charge -3, SMILES NC1=NC=NC2=C1N=CN2[C@@H]1O[C@H](COP(=O)([O-])OP(=O)([O-])[O-])[C@@H](O)[C@H]1O
- keto-D-tagatose 6-phosphate (MNXM59036; chebi:134283), C6H11O9P, charge -2, SMILES O=C(CO)[C@@H](O)[C@@H](O)[C@H](O)COP(=O)([O-])[O-]
EC numbers: 2.7.1.101 (tagatose kinase)

The same reaction in each source database:
- MetaCyc RXN-18478: keto-D-tagatose + ATP => keto-D-tagatose 6-phosphate + ADP + H+
- Rhea 15513: keto-D-tagatose + ATP = keto-D-tagatose 6-phosphate + ADP + H(+)
